Regulon: LacR regulon
Species: Bifidobacterium bifidum NCIMB 41171
Database: RegPrecise 3
Biological process: Lactose utilization
Effector: Lactose
Regulator family: LacI
Regulator locus tag: BbifN4_010100008270
Regulog: LacR - Bifidobacteriaceae
Regulator type: Transcription factor
Size: 1 genes in 1 operons
Method: comparative genomics reconstruction; positions are relative to the first gene's start codon

Regulated operons:
- lacR. Site: AACCCTTTACTAAAGTTTG at -32 (score 5.2). Genes: lacR (BbifN4_010100008270): Transcriptional regulator of lactose utilization, LacI family.
